One subsystem of Published model iMP429_fixed, a genome-scale metabolic model of an organism that the file does not name: 1 reaction and 1 gene.
The model file names no subsystems; reactions are grouped by the subsystem or pathway that their identifiers have in BiGG, VMH, KEGG or MetaCyc, so a group may be only a fragment of its pathway.

- 2-Methylprop-2-enoyl-CoA + H2O + proton <-> S 3 Hydroxyisobutyryl CoA in the cytosol. enoyl CoA hydratase bacterial (EC 4.2.1.17), encoded by stu0380.

Subsystem: Lipids